Pathway figure: Schematic summary of Yap1-related signaling cascades under environmental stresses
Paper: Regulatory Mechanism of the Atypical AP-1-Like Transcription Factor Yap1 in Cryptococcus neoformans. Yee-Seul So, et al. mSphere. 2019 Nov-Dec;4(6):e00785-19. PMC6887862, F9
Automatic matches of the figure's words to Homo sapiens gene names (unchecked): ATF1, YAP1

Caption: Schematic summary of Yap1-related signaling cascades under environmental stresses. Yap1 is the transcription factor working downstream of the Mpk1 MAPK pathway required for maintaining cell wall integrity and responding to oxidative stress responses, whereas Atf1 is the transcription factor working downstream of the Hog1 MAPK pathway required for responding to oxidative and general stresses. However, Yap1 and Atf1 are responsible for only a subset of Mpk1- and Hog1-dependent functions, respectively, and are also regulated by other signaling pathways. Therefore, Yap1 and Atf1 play distinct and shared roles in regulating a variety of stresses in C. neoformans.
